glucosylglycerol-phosphate synthase
EC 2.4.1.213
Class: Transferases > Glycosyltransferases > Hexosyltransferases
Systematic name: ADP-alpha-D-glucose:sn-glycerol-3-phosphate 2-alpha-D-glucopyranosyltransferase
Also called: ADP-glucose:sn-glycerol-3-phosphate 2-beta-D-glucosyltransferase (incorrect)

## Reaction
- ADP-alpha-D-glucose + sn-glycerol 3-phosphate = 2-(alpha-D-glucopyranosyl)-sn-glycerol 3-phosphate + ADP

## Reactions in KEGG
- ADP-glucose + sn-Glycerol 3-phosphate <=> 2-(alpha-D-Glucosyl)-sn-glycerol 3-phosphate + ADP (R05328)

## Substrates
- ADP-alpha-D-glucose; sn-glycerol 3-phosphate

## Products
- 2-(alpha-D-glucopyranosyl)-sn-glycerol 3-phosphate; ADP

## Comment
- Acts with EC 3.1.3.69 (glucosylglycerol phosphatase) to form glucosylglycerol, an osmolyte that endows cyanobacteria with resistance to salt.

## Orthologs
- glucosylglycerol-phosphate synthase (K03692)

## History
- EC 2.4.1.213 created 2001, modified 2015

## References
- Hagemann M and Erdmann N. Activation and pathway of glucosylglycerol biosynthesis in the cyanobacterium Synechocystis sp. PCC 6803. Microbiology 140:1427-1431 (1994)
- Marin K et al. The ggpS gene from Synechocystis sp. strain PCC 6803 encoding glucosyl-glycerol-phosphate synthase is involved in osmolyte synthesis. J Bacteriol 180:4843-9 (1998) PMID:9733686
